Organism: Mycobacterium sp. (strain JLS)

Member: Bifunctional protein GlmU, gene glmU (Mjls_4627), UniProt A3Q5G5, EC 2.7.7.23, 2.3.1.157
  alpha-D-glucosamine 1-phosphate + acetyl-CoA = N-acetyl-alpha-D-glucosamine 1-phosphate + CoA + H(+) [RHEA:13725]
  N-acetyl-alpha-D-glucosamine 1-phosphate + UTP + H(+) = UDP-N-acetyl-alpha-D-glucosamine + diphosphate [RHEA:13509]
  Cofactors: Mg(2+)
  Location: Cytoplasm
  Function: Catalyzes the last two sequential reactions in the de novo biosynthetic pathway for UDP-N-acetylglucosamine (UDP-GlcNAc). The C-terminal domain catalyzes the transfer of acetyl group from acetyl coenzyme A to glucosamine-1-phosphate (GlcN-1-P) to produce N-acetylglucosamine-1-phosphate (GlcNAc-1-P), which is converted into UDP-GlcNAc by the transfer of uridine 5-monophosphate (from uridine 5-triphosphate), a reaction catalyzed by the N-terminal domain.
  Evidence for the pathway: by sequence model

Pathway: LPS lipid A biosynthesis (bacterial outer membrane biogenesis) in Mycobacterium sp. (strain JLS).
